L-fucose degradation in Escherichia coli (strain K12)

Class: Carbohydrate degradation

Member: Lactaldehyde dehydrogenase, gene aldA (b1415), UniProt P25553, EC 1.2.1.22, 1.2.1.21
  (S)-lactaldehyde + NAD(+) + H2O => (S)-lactate + NADH + 2 H(+) [RHEA:14277] PMID:27671251, PMID:3298215, PMID:3308886, PMID:6345530
  glycolaldehyde + NAD(+) + H2O => glycolate + NADH + 2 H(+) [RHEA:20001] PMID:16731973, PMID:31850327, PMID:3275622, PMID:3308886, PMID:6345530
  Regulation: Substrate inhibition is very strong with lactaldehyde, diminishing progressively with glycolaldehyde, glyceraldehyde or methylglyoxal (PubMed:3308886). Inhibited by p-hydroxy mercuribenzoate and by some cations, including Mn(2+), Ca(2+), Cu(2+) and Zn(2+) (PubMed:3308886). Inhibited by NADH (PubMed:3275622).
  Function: Catalyzes the irreversible oxidation of L-lactaldehyde to L-lactate (PubMed:27671251, PubMed:3298215, PubMed:3308886, PubMed:6345530). Also shows high activity with glycolaldehyde and L-glyceraldehyde (PubMed:16731973, PubMed:31850327, PubMed:3275622, PubMed:3308886, PubMed:6345530). Has weaker activity with various aldehydes such as methylglyoxal, propionaldehyde or benzaldehyde (PubMed:16731973, PubMed:3308886). Involved in the degradation of lactaldehyde produced during metabolism of L-fucose and L-rhamnose (PubMed:3275622, PubMed:3298215). It may be involved in several other metabolic pathways (PubMed:3308886).
  Evidence for the pathway: experimental (PMID:3275622, PMID:3298215)
Member: Lactaldehyde reductase, gene fucO (b2799), UniProt P0A9S1, EC 1.1.1.77
  (R)-propane-1,2-diol + NAD(+) = (R)-lactaldehyde + NADH + H(+) [RHEA:23872]
  (S)-propane-1,2-diol + NAD(+) = (S)-lactaldehyde + NADH + H(+) [RHEA:15933]
  Cofactors: Fe cation
  Regulation: Inhibited by Zn(2+).

Sub-pathway: L-lactaldehyde and glycerone phosphate from L-fucose
Step 1 of 3: L-fucose isomerase, gene fucI (b2802), UniProt P69922, EC 5.3.1.25, 5.3.1.3
  L-fucose = L-fuculose [RHEA:17233] PMID:4632320, PMID:8564401, PMID:9367760, PMID:13319278, PMID:4928018
  D-arabinose = D-ribulose [RHEA:13849] PMID:4632320, PMID:13319278, PMID:4928018
  L-xylopyranose = L-xylulose [RHEA:71251] PMID:22133443
  Cofactors: Mn(2+)
  Regulation: Inhibited by ribitol, L-arabitol and dulcitol (PubMed:4632320). Isomerization of L-xylulose to L-xylose is inhibited by xylitol (PubMed:22133443).
  Location: Cytoplasm
  Evidence for the pathway: curator inference (PMID:8564401)
Step 2 of 3: L-fuculokinase, gene fucK (b2803), UniProt P11553, EC 2.7.1.51, 2.7.1.-
  L-fuculose + ATP => L-fuculose 1-phosphate + ADP + H(+) [RHEA:12376] PMID:13905785, PMID:4323967
  D-ribulose + ATP => D-ribulose 1-phosphate + ADP + H(+) [RHEA:64868] PMID:4323967, PMID:4928018
  Cofactors: Mg(2+)
  Evidence for the pathway: experimental (PMID:13905785)
Step 3 of 3: L-fuculose phosphate aldolase, gene fucA (b2800), UniProt P0AB87, EC 4.1.2.17, 4.1.2.-
  L-fuculose 1-phosphate = (S)-lactaldehyde + dihydroxyacetone phosphate [RHEA:12933] PMID:10821675, PMID:11054289, PMID:13898172
  D-ribulose 1-phosphate => glycolaldehyde + dihydroxyacetone phosphate [RHEA:64872] PMID:4928018
  Cofactors: Zn(2+)
  Regulation: Inhibited by phosphoglycolohydroxamate (PGH).
  Function: Involved in the degradation of L-fucose and D-arabinose (PubMed:13898172, PubMed:4928018). Catalyzes the reversible cleavage of L-fuculose 1-phosphate (Fuc1P) to yield dihydroxyacetone phosphate (DHAP) and L-lactaldehyde (PubMed:10821675, PubMed:11054289, PubMed:13898172, Ref.8, Ref.9). Also able to catalyze the reversible cleavage of D-ribulose 1-phosphate, but FucA has a higher affinity for L-fuculose 1-phosphate and L-lactaldehyde than for D-ribulose 1-phosphate and glycolaldehyde, respectively (PubMed:4928018). FucA possesses a high specificity for the dihydroxyacetone phosphate (DHAP), but accepts a great variety of different aldehydes and has a strong preference for L-configurated alpha-hydroxy aldehydes (PubMed:10821675, PubMed:13898172, Ref.8). FucA generates a vicinal diol unit having the absolute (3R,4R)-cis configuration (D-erythro) (PubMed:10821675, Ref.8).
  Evidence for the pathway: experimental (PMID:13898172)
